Making a Killer: Selecting the Optimal Natural Killer Cells for Improved Immunotherapies
Making a Killer: Selecting the Optimal Natural Killer Cells for Improved Immunotherapies. Samantha A. Barnes, et al. Front Immunol. 2021;12:765705. PMC8578927, F3

Dynamic Changes in Glucose Metabolism Underly NK Cell Effector Potential. NK cells are primarily fueled by glucose. Following uptake into the cytoplasm, glucose is first converted to pyruvate through glycolysis, generating two molecules of adenosine triphosphate (ATP) per glucose molecule. Pyruvate is then either converted to lactate and expelled from the cell or transported to the mitochondria where it is further metabolized through the citrate malate shuttle (CMS) to fuel the electron transport chain (ETC) and oxidative phosphorylation (OxPhos), driving efficient production of ATP. Basal rates of glycolysis and OxPhos are sufficient to fuel the homeostatic needs and acute effector functions of resting NK cells. Following prolonged cytokine stimulation NK cells experience an increase in the rates of glycolysis and OxPhos to support their increased capacity for IFNγ production and cytotoxic activity. Highly cytotoxic NK cells can also undergo cytokine-induced metabolic reprogramming towards glycolysis through the mechanistic target of rapamycin (mTOR), a master regulator of cellular metabolism. An increased capacity for glucose-driven metabolism and more robust activation of the mTOR pathway identifies NK cells with the greatest cytotoxic potential. Created with (Biorender.com).

Candidate Homo sapiens genes, from OCR of the figure and alias matching: ATP8A2, MTOR, IFNG, CD2AP
